Reaction: Phosphatidylcholine (homo sapiens, C16:0, C18:1) cytosol (MNXM147275) [side 1] = Phosphatidylcholine (homo sapiens, C16:0, C18:1) cytosol (MNXM147275) [side 2]
Mass and charge balanced. Transport between compartments.
Compounds:
- Phosphatidylcholine (homo sapiens, C16:0, C18:1) cytosol (MNXM147275; biggM:pchol_hs_16_0_18_1)

The same reaction in each source database:
- BiGG: Phosphatidylcholine (homo sapiens, C16:0, C18:1) cytosol [model boundary] = Phosphatidylcholine (homo sapiens, C16:0, C18:1) cytosol [cytosol]

Names: Sink pchol hs 16 0 18 1(c)

Source identifiers: BiGG SK_pchol_hs_16_0_18_1_c
MetaNetX MNXR143375
